Organism: Escherichia coli K-12

Components:
1. srlB (PTS system glucitol/sorbitol-specific EIIA component, UniProt P05706)
2. srlA (PTS system glucitol/sorbitol-specific EIIC component, UniProt P56579)
3. srlE (PTS system glucitol/sorbitol-specific EIIB component, UniProt P56580)

Ligands: D-glucitol (CHEBI:17924)
EC: 2.7.1.198
Rhea reactions: RHEA:42484
Evidence: biological system reconstruction evidence based on inference from background scientific knowledge used in manual assertion (ECO:0005547)
References: PMID 16339738

Complex: Glucitol/sorbitol enzyme II complex
Complex Portal accession: CPX-5969
Also called: D-sorbitol PTS permease complex; D-glucitol permease complex; PTS system D-sorbitol-specific EII complex; Gut complex; srlABC complex

Involved in the transport of glucitol/sorbitol across the cell membrane as part of the phosphoenolpyruvate:sugar phosphotransferase system (PTS). May also bind and transport and D-mannitol with low affinity. A phosphoryl group is transferred from hpr (P0AA04) to srlB (IIA), from srlB to srlE (IIB) and finally from srlE onto the incoming sugar bound to membrane-embedded srlA (IIC).

Properties: The bacterial phosphoenolpyruvate:sugar phosphotransferase system (PTS) couples a phosphorylation cascade to active sugar translocation across the membrane. The first two steps of the PTS involve autophosphorylation of enzyme I (EI, P08839) by phosphoenolpyruvate and subsequent phosphoryl transfer to a histidine phosphocarrier protein (hpr). The phosphoryl group is transferred from HPr to a sugar-specific permease complex. The EII complexes usually consist of three proteins or protein domains, IIA, IIB and IIC, The IIA and IIB proteins are cytoplasmic phosphoryl carrier proteins or protein domains while the membrane-embedded IIC proteins/domains catalyze sugar phosphorylation concomitantly with sugar uptake into the cytoplasm. The mannose family is the only PTS family whose members possess a IID protein, and its IIC and IID subunits have evolved in parallel and are unstable when expressed separately.2 The mannose family is also the only member among the PTS families in which the IIB constituent is phosphorylated on a histidine residue rather than a cysteine residue.

Gene Ontology: sorbitol transport (GO:0015795); sorbitol transmembrane transporter activity (GO:0015576); transmembrane transporter complex (GO:1902495); phosphoenolpyruvate-dependent sugar phosphotransferase system (GO:0009401)